Organism: Mus musculus
Source: PhosphoSitePlus regulatory sites

Modified sites with a known effect (2):
- S155 phosphorylation: ALRQFLWsFRLPGEA | domain Sec7 | function: receptor recycling, induced | note: Glut4 vesicle formation | PMID 22609160
- T280 phosphorylation: KLGGRVKtWKRRWFI | domain PH | function: molecular association, regulation; receptor recycling, induced; intracellular localization | protein binding: GLUT4 (induced) | note: Glut4 vesicle formation | PMID 22609160

Protein: Cyth3 (cytohesin 3)
Protein type: GEF; GEF, ARF; Lipid-binding; Nuclear receptor co-regulator; Receptor, misc.
UniProt: O08967
